Tryptophan synthase alpha chain (gene TRPA, UniProt B4RCL1, HMDBP13093)

Organism: Phenylobacterium zucineum HLK1
EC: 4.2.1.20
Specific function: The alpha subunit is responsible for the aldol cleavage of indoleglycerol phosphate to indole and glyceraldehyde 3-phosphate.
Domains: Trp_syntA (PF00290)

Pathways:
Biosynthesis of amino acids (map01230); Biosynthesis of secondary metabolites (map01110); Glycine, serine and threonine metabolism (map00260); L-tryptophan biosynthesis; Phenylalanine, tyrosine and tryptophan biosynthesis (map00400)

Gene Ontology:
Molecular function: tryptophan synthase activity

References:
PMID 18700039